A mathematical model


Species
- cp: initial 10
- ca: initial 10
- dho: initial 10
- oro: initial 10
- omp: initial 10
- ump: initial 6
- utp: initial 6
- ctp: initial 2.2
- ura: initial 5
- E1: initial 7.5
- E2: initial 700
- atp: initial 6; fixed

Reactions
1. r1: (nothing) => cp
   modifiers: E1 (raises the rate), ump (lowers the rate)
   rate = compartment * vmax1 * E1 * bc * glu / (1 + ump / K_iump) * (K_ibc * K_q + K_q * bc + K_bc * glu + bc * glu)
   with vmax1 = 0.38, bc = 8, glu = 4, K_iump = 980, K_ibc = 750, K_q = 22, K_bc = 36
2. r2: cp => ca
   modifiers: E2 (raises the rate), cp, ctp (raises the rate), utp (raises the rate), atp (lowers the rate)
   rate = compartment * ((vmax2 * E2 + 2 * cp * asp^nH2 / K_i2^nH2) / (1 / 1 + atp / K_atp) * (1 + ctp / K_ctp + ctp * utp / K_utp) + K_m2^nH1 / cp * asp^nH1 + cp * asp^nH2 / K_i2^nH2)
   with vmax2 = 24, asp = 4, nH2 = 2, K_i2 = 2, K_atp = 4.8, K_ctp = 4.1, K_utp = 4.9, K_m2 = 19.8, nH1 = 2.3
3. r3: ca => dho
   rate = compartment * (vmax3 * ca / K_m3 + ca)
   with vmax3 = 24.7, K_m3 = 0.7
4. r4: dho => oro
   rate = compartment * (vmax4 * dho / K_m4 + dho)
   with vmax4 = 6.4, K_m4 = 0.24
5. r5: oro => omp
   rate = compartment * (vmax5 * oro * prpp / K_m5 + oro * prpp)
   with vmax5 = 0.6, K_m5 = 9.9, prpp = 0.18
6. r6: omp => ump
   rate = compartment * (vmax6 * omp / K_m6 + omp)
   with vmax6 = 0.8, K_m6 = 32
7. r7: ump => utp
   rate = compartment * (vmax7 * ump / K_m7 + ump)
   with vmax7 = 1.18, K_m7 = 19.8
8. utp_degradation: utp => (nothing)
   rate = compartment * (g_pyr * utp / K_Mp + utp)
   with g_pyr = 0.4, K_Mp = 5.8
9. r8: utp => ctp
   rate = compartment * (vmax8 * utp / K_m8 + utp)
   with vmax8 = 0.28, K_m8 = 8.4
10. ctp_degradation: ctp => (nothing)
   rate = compartment * (g_pyr * ctp / K_Mp + ctp)
   with g_pyr = 0.4, K_Mp = 5.8
11. r9: ura => ump
   rate = compartment * (vmax9 * ura * prpp / K_m9 + ura * prpp)
   with vmax9 = 2.8, prpp = 0.18, K_m9 = 0.08
12. E1_Synthesis: (nothing) => E1
   modifier: ump
   rate = compartment * (K_e1 / (K_e1 + ump) - K_deg1 * E1)
   with K_e1 = 36, K_deg1 = 0.12
13. E2_synthesis: (nothing) => E2
   modifiers: ura, ctp
   rate = compartment * (K_e1 * 60 / (K_e2 + ctp + ura) - K_deg2 * E2)
   with K_e2 = 120, K_deg2 = 0.072, K_e1 = 36

This is Rodriguez2005_denovo_pyrimidine_biosynthesis (BioModels MODEL0995500644).

Publication: PMID 15784266